Organism: Burkholderia ambifaria (strain MC40-6)

Sub-pathway: L-glutamate and succinate from L-arginine
Step 2 of 5: N-succinylarginine dihydrolase, gene astB (BamMC406_1065), UniProt B1YW20, EC 3.5.3.23
  N(2)-succinyl-L-arginine + 2 H2O + 2 H(+) = N(2)-succinyl-L-ornithine + 2 NH4(+) + CO2 [RHEA:19533]
  Function: Catalyzes the hydrolysis of N(2)-succinylarginine into N(2)-succinylornithine, ammonia and CO(2).
  Evidence for the pathway: by sequence model
Step 4 of 5: N-succinylglutamate 5-semialdehyde dehydrogenase, gene astD (BamMC406_1064), UniProt B1YW19, EC 1.2.1.71
  N-succinyl-L-glutamate 5-semialdehyde + NAD(+) + H2O = N-succinyl-L-glutamate + NADH + 2 H(+) [RHEA:10812]
  Function: Catalyzes the NAD-dependent reduction of succinylglutamate semialdehyde into succinylglutamate.
  Evidence for the pathway: by sequence model

Pathway: L-arginine degradation via AST pathway (amino-acid degradation) in Burkholderia ambifaria (strain MC40-6).
